Pathway: IMP biosynthesis via de novo pathway
Organism: Saccharolobus solfataricus (strain ATCC 35092 / DSM 1617 / JCM 11322 / P2) (Sulfolobus solfataricus)

Class: Purine metabolism

Sub-pathway: N(2)-formyl-N(1)-(5-phospho-D-ribosyl)glycinamide from N(1)-(5-phospho-D-ribosyl)glycinamide (formate route)
Step 1 of 1: Formate-dependent phosphoribosylglycinamide formyltransferase, gene purT (SSO0026), UniProt Q981B9, EC 6.3.1.21
  N(1)-(5-phospho-beta-D-ribosyl)glycinamide + formate + ATP => N(2)-formyl-N(1)-(5-phospho-beta-D-ribosyl)glycinamide + ADP + phosphate + H(+) [RHEA:24829]
  Evidence for the pathway: by sequence model

Sub-pathway: 5-amino-1-(5-phospho-D-ribosyl)imidazole from N(2)-formyl-N(1)-(5-phospho-D-ribosyl)glycinamide
Step 1 of 2: Phosphoribosylformylglycinamidine synthase subunit PurL, gene purL (SSO0629), UniProt Q9UX24, EC 6.3.5.3
  N(2)-formyl-N(1)-(5-phospho-beta-D-ribosyl)glycinamide + L-glutamine + ATP + H2O = 2-formamido-N(1)-(5-O-phospho-beta-D-ribosyl)acetamidine + L-glutamate + ADP + phosphate + H(+) [RHEA:17129]
  Location: Cytoplasm
  Evidence for the pathway: by sequence model
Step 1 of 2: Phosphoribosylformylglycinamidine synthase subunit PurQ, gene purQ (SSO0628), UniProt Q9UX21, EC 6.3.5.3, 3.5.1.2
  N(2)-formyl-N(1)-(5-phospho-beta-D-ribosyl)glycinamide + L-glutamine + ATP + H2O = 2-formamido-N(1)-(5-O-phospho-beta-D-ribosyl)acetamidine + L-glutamate + ADP + phosphate + H(+) [RHEA:17129]
  L-glutamine + H2O = L-glutamate + NH4(+) [RHEA:15889]
  Location: Cytoplasm
  Function: Part of the phosphoribosylformylglycinamidine synthase complex involved in the purines biosynthetic pathway. Catalyzes the ATP-dependent conversion of formylglycinamide ribonucleotide (FGAR) and glutamine to yield formylglycinamidine ribonucleotide (FGAM) and glutamate. The FGAM synthase complex is composed of three subunits. PurQ produces an ammonia molecule by converting glutamine to glutamate. PurL transfers the ammonia molecule to FGAR to form FGAM in an ATP-dependent manner. PurS interacts with PurQ and PurL and is thought to assist in the transfer of the ammonia molecule from PurQ to PurL.
  Evidence for the pathway: by sequence model
Step 2 of 2: Phosphoribosylformylglycinamidine cyclo-ligase, gene purM (SSO0636), UniProt Q9UX29, EC 6.3.3.1
  2-formamido-N(1)-(5-O-phospho-beta-D-ribosyl)acetamidine + ATP = 5-amino-1-(5-phospho-beta-D-ribosyl)imidazole + ADP + phosphate + H(+) [RHEA:23032]
  Location: Cytoplasm
  Evidence for the pathway: by sequence model

Sub-pathway: 5-amino-1-(5-phospho-D-ribosyl)imidazole-4-carboxylate from 5-amino-1-(5-phospho-D-ribosyl)imidazole (N5-CAIR route)
Step 1 of 2: N5-carboxyaminoimidazole ribonucleotide synthase, gene purK (SSO1065), UniProt O06457, EC 6.3.4.18
  5-amino-1-(5-phospho-beta-D-ribosyl)imidazole + hydrogencarbonate + ATP = 5-carboxyamino-1-(5-phospho-D-ribosyl)imidazole + ADP + phosphate + 2 H(+) [RHEA:19317]
  Function: Catalyzes the ATP-dependent conversion of 5-aminoimidazole ribonucleotide (AIR) and HCO(3)(-) to N5-carboxyaminoimidazole ribonucleotide (N5-CAIR).
  Evidence for the pathway: by sequence model
Step 2 of 2: N5-carboxyaminoimidazole ribonucleotide mutase, gene purE (SSO1064), UniProt O06456, EC 5.4.99.18
  5-carboxyamino-1-(5-phospho-D-ribosyl)imidazole + H(+) = 5-amino-1-(5-phospho-D-ribosyl)imidazole-4-carboxylate [RHEA:13193]
  Evidence for the pathway: by sequence model

Sub-pathway: 5-amino-1-(5-phospho-D-ribosyl)imidazole-4-carboxamide from 5-amino-1-(5-phospho-D-ribosyl)imidazole-4-carboxylate
Step 1 of 2: Phosphoribosylaminoimidazole-succinocarboxamide synthase, gene purC (SSO0626), UniProt Q9UX20, EC 6.3.2.6
  5-amino-1-(5-phospho-D-ribosyl)imidazole-4-carboxylate + L-aspartate + ATP = (2S)-2-[5-amino-1-(5-phospho-beta-D-ribosyl)imidazole-4-carboxamido]succinate + ADP + phosphate + 2 H(+) [RHEA:22628]
  Evidence for the pathway: by sequence model

Sub-pathway: 5-formamido-1-(5-phospho-D-ribosyl)imidazole-4-carboxamide from 5-amino-1-(5-phospho-D-ribosyl)imidazole-4-carboxamide (formate route)
Step 1 of 1: 5-formaminoimidazole-4-carboxamide-1-(beta)-D-ribofuranosyl 5'-monophosphate synthetase, gene purP (SSO0239), UniProt Q980P7, EC 6.3.4.23
  5-amino-1-(5-phospho-beta-D-ribosyl)imidazole-4-carboxamide + formate + ATP = 5-formamido-1-(5-phospho-D-ribosyl)imidazole-4-carboxamide + ADP + phosphate [RHEA:24836]
  Cofactors: Mg(2+), Mn(2+)
  Function: Catalyzes the ATP- and formate-dependent formylation of 5-aminoimidazole-4-carboxamide-1-beta-d-ribofuranosyl 5'-monophosphate (AICAR) to 5-formaminoimidazole-4-carboxamide-1-beta-d-ribofuranosyl 5'-monophosphate (FAICAR) in the absence of folates.
  Evidence for the pathway: by sequence model
